Organism: Pseudomonas aeruginosa PAO1
Source: PAMDB

Proteins:
l-lyxonate dehydratase LyxD (lyxD, PA2215); probable aldehyde dehydrogenase (PA2217); 2-keto-3-deoxy-D-arabinonate dehydratase (PA2216)

Metabolites:
Water; Hydrogen ion; 2,5-dioxopentanoate; alpha-Ketoglutarate; L-lyxonate; 2-dehydro-3-deoxy-L-arabinonate

Pathway: L-lyxonate degradation (PWY-7516)